MNXR160387: Transport of 1-Eicosadienoylglycerophosphocholine (Delta 11, 14)

Reaction: H(+) [side 1] + ADP [side 1] + 1-Eicosadienoylglycerophosphocholine (Delta 11,14) [side 2] + phosphate [side 1] = ATP [side 1] + 1-Eicosadienoylglycerophosphocholine (Delta 11,14) [side 1] + H2O [side 1]
Mass and charge balanced. Transport between compartments.

The same reaction in each source database:
- BiGG PCHOLEIC_HSABCt (Transport of 1-Eicosadienoylglycerophosphocholine (Delta 11, 14)): ADP C10H12N5O10P2 [cytosol] + H+ [cytosol] + Phosphate [cytosol] + 1-Eicosadienoylglycerophosphocholine (Delta 11,14) [extracellular] = ATP C10H12N5O13P3 [cytosol] + H2O H2O [cytosol] + 1-Eicosadienoylglycerophosphocholine (Delta 11,14) [cytosol]
